UREA transport in Acinetobacter baumannii AYE
Subsystem of iCN718, a genome-scale metabolic model of Acinetobacter baumannii AYE. It holds 1 reaction.

1. Urea transport via facilitate diffusion
   Urea CH4N2O [extracellular space] → Urea CH4N2O [cytosol]